Pla2g16, phospholipase A2, group XVI (Rattus norvegicus)
========================================================

Lipid-related gene in the LIPID MAPS Proteome Database (LMP012449). Gene ID 24913. UniProt P53817.

Synonyms: HRSL3; Hrasls3; Hrev107;
Map Location: 1q43
EC Number: 3.1.1.32
Summary: gene whose expression is suppressed by HRAS [RGD, Feb 2006]
Catalytic Activity: Phosphatidylcholine + H(2)O = 1- acylglycerophosphocholine + a carboxylate.
Catalytic Activity: Phosphatidylcholine + H(2)O = 2- acylglycerophosphocholine + a carboxylate.
Function: Exhibits PLA1/2 activity, catalyzing the calcium- independent hydrolysis of acyl groups in various phosphotidylcholines (PC) and phosphatidylethanolamine (PE). For most substrates, PLA1 activity is much higher than PLA2 activity. Specifically catalyzes the release of fatty acids from phospholipids in adipose tissue. N- and O-acylation activity is hardly detectable. Also has weak lysophospholipase activity (By similarity)
Induction: Induced during preadipocyte differentiation into adipocytes
Similarity: Belongs to the H-rev107 family
Subcellular Location: Cytoplasm . Cytoplasm, perinuclear region . Membrane ; Single-pass membrane protein .
Subunit: Interacts with PPP2R1A; this interaction might decrease PP2A activity
Tissue Specificity: Specifically expressed in H-ras resistant fibroblasts. {ECO:0000269 PubMed:18614531, ECO:0000269 PubMed:8290259}.
KEGG pathways: Arachidonic acid metabolism; Ether lipid metabolism; Glycerophospholipid metabolism; Linoleic acid metabolism; Metabolic pathways; Ras signaling pathway; alpha-Linolenic acid metabolism
Reactome pathways: Acyl chain remodelling of PC; Acyl chain remodelling of PE; Acyl chain remodelling of PI; Acyl chain remodelling of PS; Glycerophospholipid biosynthesis; Metabolism; Metabolism of lipids and lipoproteins; Phospholipid metabolism
GO function: 1-acyl-2-lysophosphatidylserine acylhydrolase activity (IEA); phosphatidylcholine 1-acylhydrolase activity (IEA); phosphatidylserine 1-acylhydrolase activity (IEA); phospholipase A2 activity (IEA)
GO process: lipid catabolic process (IEA); negative regulation of cell cycle (IMP); phospholipid biosynthetic process (IEA)
GO component: cytoplasm (IDA); endoplasmic reticulum (IEA); integral component of membrane (IEA); membrane (IDA); perinuclear region of cytoplasm (IEA)
Domains: LRAT-like domain